MNXR115229: 2-oxoglutarate decarboxylation

Reaction: a [2-oxoglutarate dehydrogenase E2 protein] N6-S-succinyldihydrolipoyl-L-lysine (MNXM12553) + CO2 (MNXM13) = 2-oxoglutarate (MNXM1368744) + H(+) (MNXM1) + a [BCAA dehydrogenase E2 protein] N6-lipoyl-L-lysine (MNXM727567)
Mass and charge balanced.
Compounds:
- a [2-oxoglutarate dehydrogenase E2 protein] N6-S-succinyldihydrolipoyl-L-lysine (MNXM12553; metacycM:Oxo-glutarate-dehydro-suc-DH-lipoyl), C19H31N2O5S2*2, charge -1, SMILES [*]CC(=O)[C@H](CCCCNC(=O)CCCCC(S)CCSC(=O)CCC(=O)[O-])N[*]
- CO2 (MNXM13; chebi:16526), CO2, charge 0, SMILES O=C=O
- 2-oxoglutarate (MNXM1368744; chebi:16810), C5H4O5, charge -2, SMILES O=C([O-])CCC(=O)C(=O)[O-]
- H(+) (MNXM1; mnx:PROTON), H, charge 1, SMILES [H+]
- a [BCAA dehydrogenase E2 protein] N6-lipoyl-L-lysine (MNXM727567; metacycM:BCAA-dehydrogenase-lipoyl), C15H26N2O2S2*2, charge 0, SMILES [*]CC(=O)[C@H](CCCCNC(=O)CCCC[C@H]1CCSS1)N[*]
EC numbers: 1.2.4.2 (oxoglutarate dehydrogenase (succinyl-transferring))

The same reaction in each source database:
- MetaCyc 2OXOGLUTDECARB-RXN (2-oxoglutarate decarboxylation; Oxoglutarate decarboxylase): 2-oxoglutarate + a [2-oxoglutarate dehydrogenase E2 protein] N6-lipoyl-L-lysine + H+ => a [2-oxoglutarate dehydrogenase E2 protein] N6-S-succinyldihydrolipoyl-L-lysine + CO2
